Lamtor3 (MGI:MGI:1929467)
GO-CAM causal activity model. Organism: Mus musculus.

Annotated activities:
- Lamtor3 has kinase activator activity [PMID 15263099]
- Lamtor3 acts causally upstream of or within positive regulation of MAPK cascade [PMID 15263099]
- Lamtor3 acts causally upstream of or within protein localization to cell junction (occurs in focal adhesion; input Pxn) [PMID 24841562]
- Lamtor3 has protein binding; input Iqgap1; occurs in late endosome [PMID 24841562]
Other statements:
- Lamtor3 (located in late endosome) [PMID 24841562]